Pathway: acetyl-CoA biosynthesis
Organism: Lactococcus lactis subsp. lactis (strain IL1403) (Streptococcus lactis)

Class: Metabolic intermediate biosynthesis

Sub-pathway: acetyl-CoA from acetate
Step 1 of 2: Acetate kinase 1, gene ackA1 (LL2013), UniProt Q9CE35, EC 2.7.2.1
  acetate + ATP = acetyl phosphate + ADP [RHEA:11352]
  Cofactors: Mg(2+), Mn(2+)
  Location: Cytoplasm
  Function: Catalyzes the formation of acetyl phosphate from acetate and ATP. Can also catalyze the reverse reaction.
  Evidence for the pathway: by sequence model
Step 1 of 2: Acetate kinase 2, gene ackA2 (LL2012), UniProt Q9CE36, EC 2.7.2.1
  acetate + ATP = acetyl phosphate + ADP [RHEA:11352]
  Cofactors: Mg(2+), Mn(2+)
  Location: Cytoplasm
  Function: Catalyzes the formation of acetyl phosphate from acetate and ATP. Can also catalyze the reverse reaction.
  Evidence for the pathway: by sequence model
